# CHUK-NFKB2-REL-IKBKG-SPAG9-NFKB1-NFKBIE-COPB2-TNIP1-NFKBIA-RELA-TNIP2 complex

Organism: Homo sapiens

## Subunits
Inhibitor of nuclear factor kappa-B kinase subunit alpha (CHUK, UniProt O15111), EC 2.7.11.10. Acts as part of the IKK complex in the conventional pathway of NF-kappa-B activation and phosphorylates inhibitors of NF-kappa-B thus leading to the dissociation of the inhibitor/NF- kappa-B complex and ultimately the degradation of the inhibitor. As part of the non-canonical pathway of NF-kappa-B activation, the MAP3K14-activated CHUK/IKKA homodimer phosphorylates NFKB2/p100 associated with RelB, inducing its proteolytic processing to NFKB2/p52 and the formation of NF-kappa-B RelB-p52 complexes. Also phosphorylates NCOA3. Phosphorylates 'Ser-10' of histone H3 at NF- kappa-B-regulated promoters during inflammatory responses triggered by cytokines
Coatomer subunit beta' (COPB2, UniProt P35606). This coatomer complex protein, essential for Golgi budding and vesicular trafficking, is a selective binding protein (RACK) for protein kinase C, epsilon type. It binds to Golgi membranes in a GTP-dependent manner
NF-kappa-B essential modulator (IKBKG, UniProt Q9Y6K9). Regulatory subunit of the IKK core complex which phosphorylates inhibitors of NF-kappa-B thus leading to the dissociation of the inhibitor/NF-kappa-B complex and ultimately the degradation of the inhibitor. Its binding to scaffolding polyubiquitin seems to play a role in IKK activation by multiple signaling receptor pathways. However, the specific type of polyubiquitin recognized upon cell stimulation (either 'Lys-63'-linked or linear polyubiquitin) and its functional importance is reported conflictingly. Also considered to be a mediator for TAX activation of NF-kappa-B. Could be implicated in NF-kappa-B-mediated protection from cytokine toxicity. Essential for viral activation of IRF3. Involved in TLR3- and IFIH1-mediated antiviral innate response; this function requires 'Lys-27'-linked polyubiquitination.
Nuclear factor NF-kappa-B p105 subunit (NFKB1, UniProt P19838). NF-kappa-B is a pleiotropic transcription factor present in almost all cell types and is the endpoint of a series of signal transduction events that are initiated by a vast array of stimuli related to many biological processes such as inflammation, immunity, differentiation, cell growth, tumorigenesis and apoptosis. NF-kappa-B is a homo- or heterodimeric complex formed by the Rel-like domain-containing proteins RELA/p65, RELB, NFKB1/p105, NFKB1/p50, REL and NFKB2/p52 and the heterodimeric p65-p50 complex appears to be most abundant one. The dimers bind at kappa-B sites in the DNA of their target genes and the individual dimers have distinct preferences for different kappa-B sites that they can bind with distinguishable affinity and specificity. Different dimer combinations act as transcriptional activators or repressors, respectively. NF-kappa-B is controlled by various mechanisms of post-translational modification and subcellular compartmentalization as well as by interactions with other cofactors or corepressors. NF-kappa-B complexes are held in the cytoplasm in an inactive state complexed with members of the NF-kappa-B inhibitor (I-kappa-B) family. In a conventional activation pathway, I-kappa-B is phosphorylated by I-kappa-B kinases (IKKs) in response to different activators, subsequently degraded thus liberating the active NF-kappa-B complex which translocates to the nucleus. NF-kappa-B heterodimeric p65-p50 and RelB-p50 complexes are transcriptional activators. The NF-kappa-B p50-p50 homodimer is a transcriptional repressor, but can act as a transcriptional activator when associated with BCL3. NFKB1 appears to have dual functions such as cytoplasmic retention of attached NF-kappa-B proteins by p105 and generation of p50 by a cotranslational processing. The proteasome-mediated process ensures the production of both p50 and p105 and preserves their independent function, although processing of NFKB1/p105 also appears to occur post-translationally. p50 binds to the kappa-B consensus sequence 5'-GGRNNYYCC-3', located in the enhancer region of genes involved in immune response and acute phase reactions. In a complex with MAP3K8, NFKB1/p105 represses MAP3K8-induced MAPK signaling; active MAP3K8 is released by proteasome-dependent degradation of NFKB1/p105.
Nuclear factor NF-kappa-B p100 subunit (NFKB2, UniProt Q00653)
NF-kappa-B inhibitor alpha (NFKBIA, UniProt P25963)
NF-kappa-B inhibitor epsilon (NFKBIE, UniProt O00221). Inhibits NF-kappa-B by complexing with and trapping it in the cytoplasm. Inhibits DNA-binding of NF-kappa-B p50-p65 and p50-c-Rel complexes.
Proto-oncogene c-Rel (REL, UniProt Q04864). Proto-oncogene that may play a role in differentiation and lymphopoiesis. NF-kappa-B is a pleiotropic transcription factor which is present in almost all cell types and is involved in many biological processed such as inflammation, immunity, differentiation, cell growth, tumorigenesis and apoptosis. NF-kappa-B is a homo- or heterodimeric complex formed by the Rel-like domain-containing proteins RELA/p65, RELB, NFKB1/p105, NFKB1/p50, REL and NFKB2/p52. The dimers bind at kappa-B sites in the DNA of their target genes and the individual dimers have distinct preferences for different kappa-B sites that they can bind with distinguishable affinity and specificity. Different dimer combinations act as transcriptional activators or repressors, respectively. NF-kappa-B is controlled by various mechanisms of post-translational modification and subcellular compartmentalization as well as by interactions with other cofactors or corepressors. NF-kappa-B complexes are held in the cytoplasm in an inactive state complexed with members of the NF-kappa-B inhibitor (I-kappa-B) family. In a conventional activation pathway, I-kappa-B is phosphorylated by I-kappa-B kinases (IKKs) in response to different activators, subsequently degraded thus liberating the active NF-kappa-B complex which translocates to the nucleus. The NF-kappa-B heterodimer RELA/p65-c-Rel is a transcriptional activator.
Transcription factor p65 (RELA, UniProt Q04206). NF-kappa-B is a pleiotropic transcription factor present in almost all cell types and is the endpoint of a series of signal transduction events that are initiated by a vast array of stimuli related to many biological processes such as inflammation, immunity, differentiation, cell growth, tumorigenesis and apoptosis. NF-kappa-B is a homo- or heterodimeric complex formed by the Rel-like domain-containing proteins RELA/p65, RELB, NFKB1/p105, NFKB1/p50, REL and NFKB2/p52 and the heterodimeric p65-p50 complex appears to be most abundant one. The dimers bind at kappa-B sites in the DNA of their target genes and the individual dimers have distinct preferences for different kappa-B sites that they can bind with distinguishable affinity and specificity. Different dimer combinations act as transcriptional activators or repressors, respectively. NF-kappa-B is controlled by various mechanisms of post-translational modification and subcellular compartmentalization as well as by interactions with other cofactors or corepressors. NF-kappa-B complexes are held in the cytoplasm in an inactive state complexed with members of the NF-kappa-B inhibitor (I-kappa-B) family. In a conventional activation pathway, I-kappa-B is phosphorylated by I-kappa-B kinases (IKKs) in response to different activators, subsequently degraded thus liberating the active NF-kappa-B complex which translocates to the nucleus. NF-kappa-B heterodimeric p65-p50 and p65-c-Rel complexes are transcriptional activators. The NF-kappa-B p65-p65 complex appears to be involved in invasin-mediated activation of IL-8 expression. The inhibitory effect of I-kappa-B upon NF-kappa-B the cytoplasm is exerted primarily through the interaction with p65. p65 shows a weak DNA-binding site which could contribute directly to DNA binding in the NF-kappa-B complex. Associates with chromatin at the NF-kappa-B promoter region via association with DDX1. Essential for cytokine gene expression in T-cells (PubMed:15790681).
C-Jun-amino-terminal kinase-interacting protein 4 (SPAG9, UniProt O60271). The JNK-interacting protein (JIP) group of scaffold proteins selectively mediates JNK signaling by aggregating specific components of the MAPK cascade to form a functional JNK signaling module. Isoform 5 may play a role in spermatozoa-egg-interaction.
TNFAIP3-interacting protein 1 (TNIP1, UniProt Q15025). Inhibits NF-kappa-B activation and TNF-induced NF-kappa-B-dependent gene expression by regulating A20/TNFAIP3-mediated deubiquitination of IKBKG; proposed to link A20/TNFAIP3 to ubiquitinated IKBKG. Involved in regulation of EGF-induced ERK1/ERK2 signaling pathway; blocks MAPK3/MAPK1 nuclear translocation and MAPK1-dependent transcription. Increases cell surface CD4(T4) antigen expression. Involved in the anti-inflammatory response of macrophages and positively regulates TLR-induced activation of CEBPB. Involved in the prevention of autoimmunity; this function implicates binding to polyubiquitin. Involved in leukocyte integrin activation during inflammation; this function is mediated by association with SELPLG and dependent on phosphorylation by SRC-family kinases. Interacts with HIV-1 matrix protein and is packaged into virions and overexpression can inhibit viral replication. May regulate matrix nuclear localization, both nuclear import of PIC (Preintegration complex) and export of GAG polyprotein and viral genomic RNA during virion production. In case of infection, promotes association of IKBKG with Shigella flexneri E3 ubiquitin-protein ligase ipah9.8 p which in turn promotes polyubiquitination of IKBKG leading to its proteasome-dependent degradation and thus is perturbing NF-kappa-B activation during bacterial infection.
TNFAIP3-interacting protein 2 (TNIP2, UniProt Q8NFZ5). Inhibits NF-kappa-B activation by blocking the interaction of RIPK1 with its downstream effector NEMO/IKBKG. Forms a ternary complex with NFKB1 and MAP3K8 but appears to function upstream of MAP3K8 in the TLR4 signaling pathway that regulates MAP3K8 activation. Involved in activation of the MEK/ERK signaling pathway during innate immune response; this function seems to be stimulus- and cell type specific. Required for stability of MAP3K8. Involved in regulation of apoptosis in endothelial cells; promotes TEK agonist-stimulated endothelial survival. May act as transcriptional coactivator when translocated to the nucleus. Enhances CHUK-mediated NF-kappa-B activation involving NF-kappa-B p50-p65 and p50-c-Rel complexes.